DENND6B: pathway-derived functional interactions
Reactome functional interaction network. Organism: Homo sapiens.

- DENND6B acts on [catalysis] CHM, CHML, GDI1, GDI2, RAB14.